Reaction: ATP:1D-myo-inositol-1,3,4,6-tetrakisphosphate 5-phosphotransferase
KEGG reaction R03478

## Equation
ATP + 1D-myo-Inositol 1,3,4,6-tetrakisphosphate <=> ADP + 1D-myo-Inositol 1,3,4,5,6-pentakisphosphate

## Compounds
ATP (C00002, C10H16N5O13P3)
ADP (C00008, C10H15N5O10P2)
1D-myo-Inositol 1,3,4,5,6-pentakisphosphate (C01284, C6H17O21P5)
1D-myo-Inositol 1,3,4,6-tetrakisphosphate (C04477, C6H16O18P4)

## Substrate-product pairs
ATP / ADP (RC00002)
1D-myo-Inositol 1,3,4,5,6-pentakisphosphate / 1D-myo-Inositol 1,3,4,6-tetrakisphosphate (RC00078)

## Pathways
Inositol phosphate metabolism (map00562)
Metabolic pathways (map01100)

## Modules
Inositol phosphate metabolism, Ins(1,3,4)P3 => phytate (M00132)

## Enzymes
inositol-tetrakisphosphate 5-kinase (EC 2.7.1.140)

## Orthologs
inositol-polyphosphate multikinase (IPMK, IPK2, K00915): human IPMK; budding yeast ARG82; Arabidopsis IPK2a, IPK2BETA

## Cross-references
RHEA: 12720
